Reaction class: C1a-C1b:*-C6a:C5a-C1c; C5a-C1c:*-*:C1a+C6a+O5a-C1b+C6a+O1a
KEGG reaction class RC00105 (atom-type changes at the reaction centre, the different atoms and the matched atoms)

## Substrate-product pairs
  Pyruvate / (S)-Malate
  Pyruvate / (R)-Malate

## Reactions
  (S)-Malate + NAD+ <=> Pyruvate + CO2 + NADH + H+ (R00214)
  (R)-Malate + NAD+ <=> Pyruvate + CO2 + NADH + H+ (R00215)
  (S)-Malate + NADP+ <=> Pyruvate + CO2 + NADPH + H+ (R00216)

## Pathways
  Pyruvate metabolism (rn00620)
  Butanoate metabolism (rn00650)
  Carbon fixation by Calvin cycle (rn00710)
  Metabolic pathways (rn01100)
  Microbial metabolism in diverse environments (rn01120)
  Carbon metabolism (rn01200)

## Orthologs
  malate dehydrogenase (oxaloacetate-decarboxylating) [EC:1.1.1.38] (K00027)
  malate dehydrogenase (decarboxylating) [EC:1.1.1.39] (K00028)
  malate dehydrogenase (oxaloacetate-decarboxylating)(NADP+) [EC:1.1.1.40] (K00029)
  tartrate dehydrogenase/decarboxylase / D-malate dehydrogenase [EC:1.1.1.93 4.1.1.73 1.1.1.83] (K07246)
